1-(4-hydroxyphenyl)-1,2-diphenyl-1-butene
Homo sapiens, Comparative Toxicogenomics Database, MeSH C090768

1-(4-hydroxyphenyl)-1,2-diphenyl-1-butene results in increased activity of protein:
- CYP2C9, CYP3A4 (PMID 29285606)

1-(4-hydroxyphenyl)-1,2-diphenyl-1-butene results in increased expression of mRNA:
- CYP1A1 (PMID 29285606)

Interactions in context:
- CYP1A2 protein results in increased abundance of 1-(4-hydroxyphenyl)-1,2-diphenyl-1-butene (PMID 29285606)
- CYP1A2 protein results in increased metabolism of 1-(4-hydroxyphenyl)-1,2-diphenyl-1-butene (PMID 29285606)
- [CYP1A2 protein results in increased metabolism of 1-(4-hydroxyphenyl)-1,2-diphenyl-1-butene] which results in increased abundance of 1-(4-hydroxyphenyl)-1,2-diphenyl-1-butene metabolite (PMID 29285606)
- [CYP1A2 protein results in increased metabolism of N-desmethyltamoxifen] which results in increased abundance of 1-(4-hydroxyphenyl)-1,2-diphenyl-1-butene (PMID 29285606)
- [CYP1A2 protein results in increased metabolism of Tamoxifen] which results in increased abundance of 1-(4-hydroxyphenyl)-1,2-diphenyl-1-butene (PMID 29285606)
- CYP2B6 protein results in increased abundance of 1-(4-hydroxyphenyl)-1,2-diphenyl-1-butene (PMID 29285606)
- CYP2B6 protein results in increased metabolism of 1-(4-hydroxyphenyl)-1,2-diphenyl-1-butene (PMID 29285606)
- [CYP2B6 protein results in increased metabolism of 1-(4-hydroxyphenyl)-1,2-diphenyl-1-butene] which results in increased abundance of 1-(4-hydroxyphenyl)-1,2-diphenyl-1-butene metabolite (PMID 29285606)
- [CYP2B6 protein results in increased metabolism of Tamoxifen] which results in increased abundance of 1-(4-hydroxyphenyl)-1,2-diphenyl-1-butene (PMID 29285606)
- CYP2C19 protein results in increased abundance of 1-(4-hydroxyphenyl)-1,2-diphenyl-1-butene (PMID 29285606)
- CYP2C19 protein results in increased metabolism of 1-(4-hydroxyphenyl)-1,2-diphenyl-1-butene (PMID 29285606)
- [CYP2C19 protein results in increased metabolism of 1-(4-hydroxyphenyl)-1,2-diphenyl-1-butene] which results in increased abundance of 1-(4-hydroxyphenyl)-1,2-diphenyl-1-butene metabolite (PMID 29285606)
- [CYP2C19 protein results in increased metabolism of Tamoxifen] which results in increased abundance of 1-(4-hydroxyphenyl)-1,2-diphenyl-1-butene (PMID 29285606)
- CYP2C8 protein results in increased metabolism of 1-(4-hydroxyphenyl)-1,2-diphenyl-1-butene (PMID 29285606)
- [CYP2C8 protein results in increased metabolism of 1-(4-hydroxyphenyl)-1,2-diphenyl-1-butene] which results in increased abundance of 1-(4-hydroxyphenyl)-1,2-diphenyl-1-butene metabolite (PMID 29285606)
- CYP2C9 protein results in increased metabolism of 1-(4-hydroxyphenyl)-1,2-diphenyl-1-butene (PMID 29285606)
- [CYP2C9 protein results in increased metabolism of 1-(4-hydroxyphenyl)-1,2-diphenyl-1-butene] which results in increased abundance of 1-(4-hydroxyphenyl)-1,2-diphenyl-1-butene metabolite (PMID 29285606)
- CYP2D6 protein results in increased abundance of 1-(4-hydroxyphenyl)-1,2-diphenyl-1-butene (PMID 29285606)
- CYP2D6 protein results in increased metabolism of 1-(4-hydroxyphenyl)-1,2-diphenyl-1-butene (PMID 29285606)
- [CYP2D6 protein results in increased metabolism of 1-(4-hydroxyphenyl)-1,2-diphenyl-1-butene] which results in increased abundance of 1-(4-hydroxyphenyl)-1,2-diphenyl-1-butene metabolite (PMID 29285606)
- [CYP2D6 protein results in increased metabolism of N-desmethyltamoxifen] which results in increased abundance of 1-(4-hydroxyphenyl)-1,2-diphenyl-1-butene (PMID 29285606)
- [CYP2D6 protein results in increased metabolism of N,N-didesmethyltamoxifen] which results in increased abundance of 1-(4-hydroxyphenyl)-1,2-diphenyl-1-butene (PMID 29285606)
- [CYP2D6 protein results in increased metabolism of Tamoxifen] which results in decreased abundance of 1-(4-hydroxyphenyl)-1,2-diphenyl-1-butene (PMID 29285606)
- [CYP2D6 protein results in increased metabolism of Tamoxifen] which results in increased abundance of 1-(4-hydroxyphenyl)-1,2-diphenyl-1-butene (PMID 29285606)
- CYP3A4 protein results in increased abundance of 1-(4-hydroxyphenyl)-1,2-diphenyl-1-butene (PMID 29285606)
- [CYP3A4 protein results in increased metabolism of N-desmethyltamoxifen] which results in increased abundance of 1-(4-hydroxyphenyl)-1,2-diphenyl-1-butene (PMID 29285606)
- [CYP3A4 protein results in increased metabolism of N,N-didesmethyltamoxifen] which results in increased abundance of 1-(4-hydroxyphenyl)-1,2-diphenyl-1-butene (PMID 29285606)
- [CYP3A4 protein results in increased metabolism of Tamoxifen] which results in increased abundance of 1-(4-hydroxyphenyl)-1,2-diphenyl-1-butene (PMID 29285606)
- CYP3A5 protein results in increased abundance of 1-(4-hydroxyphenyl)-1,2-diphenyl-1-butene (PMID 29285606)
- CYP3A5 protein results in increased metabolism of 1-(4-hydroxyphenyl)-1,2-diphenyl-1-butene (PMID 29285606)
- [CYP3A5 protein results in increased metabolism of 1-(4-hydroxyphenyl)-1,2-diphenyl-1-butene] which results in increased abundance of 1-(4-hydroxyphenyl)-1,2-diphenyl-1-butene metabolite (PMID 29285606)
- [CYP3A5 protein results in increased metabolism of N-desmethyltamoxifen] which results in increased abundance of 1-(4-hydroxyphenyl)-1,2-diphenyl-1-butene (PMID 29285606)
- [CYP3A5 protein results in increased metabolism of Tamoxifen] which results in increased abundance of 1-(4-hydroxyphenyl)-1,2-diphenyl-1-butene (PMID 29285606)
- UGT1A1 protein results in increased glucuronidation of 1-(4-hydroxyphenyl)-1,2-diphenyl-1-butene (PMID 29285606)
- UGT1A3 protein results in increased glucuronidation of 1-(4-hydroxyphenyl)-1,2-diphenyl-1-butene (PMID 29285606)
- UGT1A8 protein results in increased glucuronidation of 1-(4-hydroxyphenyl)-1,2-diphenyl-1-butene (PMID 29285606)
- UGT1A9 protein results in increased glucuronidation of 1-(4-hydroxyphenyl)-1,2-diphenyl-1-butene (PMID 29285606)
- UGT2B7 protein results in increased glucuronidation of 1-(4-hydroxyphenyl)-1,2-diphenyl-1-butene (PMID 29285606)
